Reaction: 8 (7Z,10Z,13Z,16Z,19Z)-docosapentaenoyl-CoA (MNXM1104511) [side 1] + 24 FADH2 (MNXM1105762) [side 2] + 16 NADPH (MNXM738702) [side 2] = 24 FAD (MNXM1364149) [side 2] + 11 R group 2 Coenzyme A homo sapiens (MNXM2278) [side 1] + 16 NADP(+) (MNXM5) [side 2]
Not balanced or not checked. Transport between compartments.
Compounds:
- (7Z,10Z,13Z,16Z,19Z)-docosapentaenoyl-CoA (MNXM1104511; chebi:73870), C43H64N7O17P3S, charge -4, SMILES CC/C=C\C/C=C\C/C=C\C/C=C\C/C=C\CCCCCC(=O)SCCNC(=O)CCNC(=O)[C@H](O)C(C)(C)COP(=O)([O-])OP(=O)([O-])OC[C@H]1O[C@@H](N2C=NC3=C2N=CN=C3N)[C@H](O)[C@@H]1OP(=O)([O-])[O-]
- FADH2 (MNXM1105762; chebi:58307), C27H33N9O15P2, charge -2, SMILES CC1=CC2=C(C=C1C)N(C[C@H](O)[C@H](O)[C@H](O)COP(=O)([O-])OP(=O)([O-])OC[C@H]1O[C@@H](N3C=NC4=C3N=CN=C4N)[C@H](O)[C@@H]1O)C1=C(N2)C(=O)NC(=O)N1
- NADPH (MNXM738702; chebi:57783), C21H26N7O17P3, charge -4, SMILES NC(=O)C1=CN([C@@H]2O[C@H](COP(=O)([O-])OP(=O)([O-])OC[C@H]3O[C@@H](N4C=NC5=C4N=CN=C5N)[C@H](OP(=O)([O-])[O-])[C@@H]3O)[C@@H](O)[C@H]2O)C=CC1
- FAD (MNXM1364149; chebi:57692), C27H33N9O15P2, charge 0, SMILES CC1=CC2=C(C=C1C)N(C[C@H](O)[C@H](O)[C@H](O)COP(=O)(O)OP(=O)(O)OC[C@H]1O[C@@H](N3C=NC4=C3N=CN=C4N)[C@H](O)[C@@H]1O)C1=NC(=O)NC(=O)C1=N2
- R group 2 Coenzyme A homo sapiens (MNXM2278; biggM:R2coa_hs), C22H31N7O17P3S*, charge -4, SMILES [*]C(=O)SCCNC(=O)CCNC(=O)[C@H](O)C(C)(C)COP(=O)([O-])OP(=O)([O-])OC[C@H]1O[C@@H](N2C=NC3=C2N=CN=C3N)[C@H](O)[C@@H]1OP(=O)([O-])[O-]
- NADP(+) (MNXM5; chebi:58349), C21H25N7O17P3, charge -3, SMILES NC(=O)C1=CC=C[N+]([C@@H]2O[C@H](COP(=O)([O-])OP(=O)([O-])OC[C@H]3O[C@@H](N4C=NC5=C4N=CN=C5N)[C@H](OP(=O)([O-])[O-])[C@@H]3O)[C@@H](O)[C@H]2O)=C1

The same reaction in each source database:
- BiGG: 3 Flavin adenine dinucleotide oxidized [mitochondrion] + 2 Nicotinamide adenine dinucleotide phosphate [mitochondrion] + 1.375 R group 2 Coenzyme A homo sapiens [cytosol] = 3 Flavin adenine dinucleotide reduced [mitochondrion] + 2 H+ [mitochondrion] + 2 Nicotinamide adenine dinucleotide phosphate - reduced [mitochondrion] + Clupanodonyl CoA [cytosol]

Names: R group artificial flux

Source identifiers: BiGG ARTFR211
MetaNetX MNXR142639
